Protein: TRIM59 (tripartite motif containing 59)
Species: Homo sapiens
Database: PhosphoSitePlus regulatory sites
Protein type: Membrane protein, integral; Ubiquitin conjugating system
UniProt: Q8IWR1

Modified sites with a known effect (1):
- S308 phosphorylation: LIPKMKIsPKRMSCS | function: protein degradation; molecular association, regulation; ubiquitination; intracellular localization; protein conformation | process: carcinogenesis, induced; transcription, induced; signaling pathway regulation | protein binding: H2AFY iso1 (induced); KPNA1 (induced); PIN1 (induced) | note: macroH2A1 degradation enhances STAT3 signaling;  CDK5/TRIM59/mH2A1/STAT3 pathway | PMID 31488827
